D-alanine biosynthesis in Caldanaerobacter subterraneus subsp. tengcongensis (strain DSM 15242 / JCM 11007 / NBRC 100824 / MB4) (Thermoanaerobacter tengcongensis)

Class: Amino-acid biosynthesis

Sub-pathway: D-alanine from L-alanine
Step 1 of 1: Alanine racemase 1, gene alr1 (TTE1207), UniProt Q8RAK6, EC 5.1.1.1
  L-alanine = D-alanine [RHEA:20249]
  Cofactors: pyridoxal 5'-phosphate
  Evidence for the pathway: by sequence model
Step 1 of 1: Alanine racemase 2, gene alr2 (TTE2168), UniProt Q8R860, EC 5.1.1.1
  L-alanine = D-alanine [RHEA:20249]
  Cofactors: pyridoxal 5'-phosphate
  Evidence for the pathway: by sequence model
